Reaction: S-adenosyl-L-homocysteine (MNXM1102167) + H(+) (MNXM1) + an N6-methyladenine37 in tRNA1val (MNXM22414) = S-adenosyl-L-methionine (MNXM1363767) + adenine37 in tRNA1val (MNXM22413)
Mass and charge balanced.

The same reaction in each source database:
- MetaCyc: S-adenosyl-L-methionine + adenine37 in tRNA1val => S-adenosyl-L-homocysteine + an N6-methyladenine37 in tRNA1val + H+
- ModelSEED: S-Adenosyl-L-methionine + Val-tRNA1-Adenine37 = S-Adenosyl-homocysteine + H+ + Val-tRNA1-N6-MeAdenine37

Names: tRNA1Val (adenine37-N6)-methyltransferase; RXN-12480.c; S-adenosyl-L-methionine:tRNA1Val (adenine37-N6)-methyltransferase; YfiC; tRNA1(Val) (adenine(37)-N(6))-methyltransferase
EC numbers: 2.1.1.223 (tRNA1(Val) (adenine(37)-N(6))-methyltransferase)
Source identifiers: MetaCyc RXN-12480, ModelSEED rxn22940
MetaNetX MNXR117588
